Reaction: 1,2-Diacyl-3-beta-D-galactosyl-sn-glycerol (n-C16 1) + Monogalactosyldiacylglycerol (1-(9Z)-octadecenoyl,2-(9Z)-hexadecenoyl, 18:1(9Z)/16:1(9Z)) = Digalactosyl-diacylglycerol(n-C16 1) + 1,2-Diacyl-sn-glycerol (1-(9Z)-octadecenoyl,2-(9Z)-hexadecenoyl, 18:1(9Z)/16:1(9Z))
Not balanced or not checked.
Compounds:
- 1,2-Diacyl-3-beta-D-galactosyl-sn-glycerol (n-C16 1) (MNXM146469; biggM:mgdg161)
- Monogalactosyldiacylglycerol (1-(9Z)-octadecenoyl,2-(9Z)-hexadecenoyl, 18:1(9Z)/16:1(9Z)) (MNXM147159; biggM:mgdg1819Z1619Z)
- Digalactosyl-diacylglycerol(n-C16 1) (MNXM147087; biggM:dgdg161)
- 1,2-Diacyl-sn-glycerol (1-(9Z)-octadecenoyl,2-(9Z)-hexadecenoyl, 18:1(9Z)/16:1(9Z)) (MNXM147343; biggM:12dgr1819Z1619Z)

The same reaction in each source database:
- BiGG: 1,2-Diacyl-sn-glycerol (1-(9Z)-octadecenoyl,2-(9Z)-hexadecenoyl, 18:1(9Z)/16:1(9Z)) + Digalactosyl-diacylglycerol(n-C16 1) = Monogalactosyldiacylglycerol (1-(9Z)-octadecenoyl,2-(9Z)-hexadecenoyl, 18:1(9Z)/16:1(9Z)) + 1,2-Diacyl-3-beta-D-galactosyl-sn-glycerol (n-C16 1)

Names: Galactolipid galactosyltransferase(16:1(9Z)/16:1(9Z))

Source identifiers: BiGG GGGT_HDE_HDE_6_h
MetaNetX MNXR157655
